MNXR183973: reaction in the MetaNetX namespace

Reaction: diphosphate + 2 H(+) + ADP + AMP + 2-phospho-ligated-tRNA = 2 ATP + Pre-tRNA-5-prime-half-molecules + Pre-tRNA-3-prime-half-molecules + H2O
Mass and charge balanced.
Compounds:
- diphosphate (MNXM11; chebi:33019), HO7P2, charge -3, SMILES [H]OP(=O)([O-])OP(=O)([O-])[O-]
- H(+) (MNXM1; mnx:PROTON), H, charge 1, SMILES [H+]
- ADP (MNXM40333; chebi:456216), C10H12N5O10P2, charge -3, SMILES NC1=NC=NC2=C1N=CN2[C@@H]1O[C@H](COP(=O)([O-])OP(=O)([O-])[O-])[C@@H](O)[C@H]1O
- AMP (MNXM728294; chebi:456215), C10H12N5O7P, charge -2, SMILES NC1=NC=NC2=C1N=CN2[C@@H]1O[C@H](COP(=O)([O-])[O-])[C@@H](O)[C@H]1O
- 2-phospho-ligated-tRNA (MNXM730778; seedM:cpd21917), C10H13O19P4*4, charge -5, SMILES [*]OP(=O)([O-])OC[C@H]1O[C@@H]([*])[C@H](OP(=O)([O-])[O-])[C@@H]1OP(=O)([O-])OC[C@H]1O[C@@H]([*])[C@H](O)[C@@H]1OP(=O)([O-])O[*]
- ATP (MNXM3; chebi:30616), C10H12N5O13P3, charge -4, SMILES NC1=NC=NC2=C1N=CN2[C@@H]1O[C@H](COP(=O)([O-])OP(=O)([O-])OP(=O)([O-])[O-])[C@@H](O)[C@H]1O
- Pre-tRNA-5-prime-half-molecules (MNXM727722; seedM:cpd27912), C5H6O9P2*2, charge -2, SMILES [*]OP(=O)([O-])OC[C@H]1O[C@@H]([*])[C@@H]2OP(=O)([O-])O[C@@H]21
- Pre-tRNA-3-prime-half-molecules (MNXM729273; seedM:cpd27911), C5H8O7P*2, charge -1, SMILES [*]OP(=O)([O-])O[C@H]1[C@@H](O)[C@H]([*])O[C@@H]1CO
- H2O (WATER; mnx:WATER), H2O, charge 0, SMILES [H]O[H]
EC numbers: 6.5.1.M3

The same reaction in each source database:
- ModelSEED rxn41314: H2O + 2 ATP + Pre-tRNA-3-prime-half-molecules + Pre-tRNA-5-prime-half-molecules = ADP + PPi + AMP + 3 H+ + 2-phospho-ligated-tRNA
